The polyamine-hypusine pathway
Targeting the polyamine-hypusine circuit for the prevention and treatment of cancer. Shima Nakanishi, et al. Amino Acids. ;48(10):2353-2362. PMC5573165, F1

The polyamine-hypusine pathway. The most common polyamines are putrescine, spermidine and spermine, which are predominantly derived from the amino acids ornithine and methionine. One of the polyamines, spermidine, is used as the substrate to synthesize a unique amino acid coined hypusine, which is covalently linked to the lysine-50 residue of eIF5A. In cancer cells, ornithine decarboxylase 1 (ODC1), the enzyme catalyzing the first step of polyamine biosynthesis, is often up-regulated, especially in Myc-driven malignant cancers, which in turn, increases levels of polyamines. As a result, the levels of polyamines are elevated in cancer cells. 2-difluoromethylornithine (DFMO) is suicide inhibitor of ODC1 and has shown impressive efficacy in several clinical cancer prevention trials, including colon and prostate cancer. Hypusination of eIF5A is mediated by two enzymes, DHPS and DOHH. Hypusination is conserved among all eukaryotes. MAT methionine adenosyltransferase, SAM S-adenosyl-l-methionine, AMD1 AdoMet decarboxylase, SRM spermidine synthase, SMS spermine synthase, SMO spermine oxidase, SSAT spermidine/ spermine N1-acetyltransferase, PAO polyamine oxidase

Candidate Homo sapiens genes, from OCR of the figure and alias matching: MYC, EIF5A, SRM, AMD1, DHPS, SMS, SMO, DOHH
